A compound

[Properties]
  Formula: C10H12O
  Exact mass: 148.0888
  Mol weight: 148.2017

Name of this compound: 5,6,7,8-Tetrahydro-2-naphthol
KEGG compound C14309

[Cross-references]
  CAS: 1125-78-6
  PubChem: 17395309
  ChEBI: 34448
  PDB-CCD: H42[PDBj]
  NIKKAJI: J7.268K
